CCDC187 (Homo sapiens): relations recorded in Comparative Toxicogenomics Database

CCDC187 is affected by sodium arsenite [PMID 29361514, 34032870].